Schematic representation of the proposed enzymatic steps in the FAC -elicited JA biosynthesis pathway regulated by SIPK, WIPK and NPR1
New insights into the early biochemical activation of jasmonic acid biosynthesis in leaves. Gustavo Bonaventure, et al. Plant Signal Behav. 2010 Mar;5(3):287-289. PMC2881280, F1

Schematic representation of the proposed enzymatic steps in the FAC -elicited JA biosynthesis pathway regulated by SIPK, WIPK and NPR1. During larval feeding, wounded plant tissue comes into contact with components of the oral secretion of insect larvae, such as fatty acid-amino acid conjugates (FAC). The perception of FAC s by leaf cells elicits signaling mechanisms that differentially activate 18:3 release from membrane lipids via the activation of glycerolipase A1 (GLA1) in N. attenuata. SIPK and NPR1 participate in the activation of this enzymatic step. However unknown independent mechanisms (?) also operate. In contrast, WIPK-mediated mechanisms target the activation of OPDA biosynthesis via the regulation of allene oxide synthase (AOS) and/or allene oxide cyclase (AOC). Due to the instability of the AOS product EOT, AOS and AOC are thought to be in close contact. EOT: 12,13-epoxy-18:3; OPDA: (9S,13S)-12-oxo-phytodienoic acid.

Possible Homo sapiens genes, matched automatically to the figure's text: NPR1, GLA, LOX
